Organism: Homo sapiens
EC: 1.1.1.1
Location: Cytoplasm
General function: Involved in zinc ion binding
Domains: ADH_zinc_N (PF00107), ADH_N (PF08240)

## Reactions
An alcohol + NAD = an aldehyde or ketone + NADH (experimental data)
Primary alcohol + NAD = Aldehyde + NADH+Hydrogen Ion (experimental data; R00623)
reaction R00754 (experimental data)
reaction R02124 (experimental data)
reaction R04880 (experimental data)
reaction R07105 (experimental data)
reaction R08281 (experimental data)
reaction R08306 (experimental data)
reaction R08310 (experimental data)

## Associated metabolites
NAD; NADH; Ethanol (PMID 21329681, 21166830, 19618839, 18688716); Propyl alcohol; 1-Butanol; Isobutanol; 1-Pentanol; 1-Hexanol; Isopropyl alcohol; 3a,7a-Dihydroxy-5b-cholestan-26-al; 3a,7a-Dihydroxy-5b-cholestane; 3,4-Dihydroxymandelaldehyde; 3,4-Dihydroxyphenylglycol; Choline; Glycerol; NADP; NADPH; Vitamin A; Acetaldehyde; Betaine aldehyde; Zinc; Retinal; Water; 9-cis-Retinal; Fomepizole (PMID 8997246, 16790752, 2789998, 19458366, 16871118, 16946442); Hydrogen Ion; Chloral hydrate; 2,2,2-Trichloroethanol; Aldophosphamide; Alcophosphamide; 2-Phenyl-1,3-propanediol monocarbamate; 3-Carbamoyl-2-phenylpropionaldehyde; 4-Hydroxy-5-phenyltetrahydro-1,3-oxazin-2-one; 5-Phenyl-1,3-oxazinane-2,4-dione

## Pathways
Alkaptonuria (SMP00169); Celecoxib Action Pathway (SMP00096); Celecoxib Metabolism Pathway (SMP00644); Chemical carcinogenesis - DNA adducts (map05204); Disulfiram Action Pathway (SMP00429); Dopamine beta-hydroxylase deficiency (SMP00498); Drug metabolism - cytochrome P450 (map00982); fatty acid metabolism; Felbamate Metabolism Pathway (SMP00633); Glycolysis / Gluconeogenesis (map00010); Hawkinsinuria (SMP00190); Metabolism of xenobiotics by cytochrome P450 (map00980); Monoamine oxidase-a deficiency (MAO-A) (SMP00533); Retinol metabolism (map00830); Retinol Metabolism (SMP00074); Tyrosine metabolism (map00350); Tyrosine metabolism (map00350); Tyrosinemia Type I (SMP00218); Tyrosinemia, transient, of the newborn (SMP00494); Vitamin A Deficiency (SMP00336)

## Gene Ontology
Biological process: drug metabolic process; xenobiotic metabolic process; ethanol oxidation
Cellular component: cytosol
Function: cation binding; catalytic activity; oxidoreductase activity; zinc ion binding; transition metal ion binding; binding; metal ion binding; ion binding
Molecular function: alcohol dehydrogenase activity, zinc-dependent; zinc ion binding; metal ion binding; nucleotide binding
Process: oxidation reduction; metabolic process

## References
PMID 14702039, PMID 15489334, PMID 2935875, PMID 11274460, PMID 3013304, PMID 2920825, PMID 2347582, PMID 15449945

Protein: Alcohol dehydrogenase 1A (gene ADH1A, UniProt P07327, HMDBP00784, locus 4q23); also called Alcohol dehydrogenase subunit alpha